MNXR146713: Uroporphyrinogen methyltransferase

Reaction: 2 S-adenosyl-L-homocysteine (MNXM1102167) + Dihydrosirohydrochlorin (MNXM739347) = 2 S-adenosyl-L-methionine (MNXM1363767) + uroporphyrinogen III (MNXM414)
Not balanced or not checked.
EC numbers: 2.1.1.107 (uroporphyrinogen-III C-methyltransferase)

The same reaction in each source database:
- BiGG UPP3MT_2 (Uroporphyrinogen methyltransferase): 2 S-Adenosyl-L-homocysteine + 2 H+ + Dihydrosirohydrochlorin C42H40N4O16 = 2 S-Adenosyl-L-methionine + Uroporphyrinogen III
